One subsystem of Published model iPP668, a genome-scale metabolic model of an organism that the file does not name: 7 reactions.
The model file names no subsystems; reactions are grouped by the subsystem or pathway that their identifiers have in BiGG, VMH, KEGG or MetaCyc, so a group may be only a fragment of its pathway.

1. Inositol 1 4 5 triphosphate 6 kinase  nucleus
   atp + mi145p → adp + h + mi1456p  (nucleus)

2. Inositol 1 4 5 6  tetrakisphosphate 3 kinase  nucleus
   atp + mi1456p → adp + h + mi13456p  (nucleus)

3. Inositol 1 4 5 trisphosphate 3 kinase  nucleus
   atp + mi145p → adp + h + mi1345p  (nucleus)

4. Inositol 1 3 4 5 triphosphate 6 kinase  nucleus
   atp + mi1345p → adp + h + mi13456p  (nucleus)

5. Myo Inositol 1 phosphate synthase, EC 5.5.1.4
   g6p → mi1p-D  (cytoplasm)

6. 5 diphosphoinositol 1 2 3 4 6 pentakisphosphate diphosphohydrolase, EC 3.6.1.52
   h2o + ppmi12346p → h + minohp + pi  (cytoplasm)

7. Diphosphoinositol 1 3 4 6 tetrakisphosphate diphosphohydrolase
   h2o + ppmi1346p → h + mi13456p + pi  (cytoplasm)

Subsystem: Inositol phosphate metabolism